genistin
organism not stated, Comparative Toxicogenomics Database, MeSH C040641

Effects on cell and tissue processes:
- genistin affects reactive nitrogen species metabolic process (PMID 15832817)
- [genistin affects reactive nitrogen species metabolic process] which results in decreased abundance of Nitrogen Oxides (PMID 15832817)
- [genistin binds to Peroxynitrous Acid] which results in increased reactive nitrogen species metabolic process (PMID 15832817)
